# spsA to spsL operon

Organism: Bacillus subtilis 168
Source: SubtiWiki

Genes in order:
1. spsA (BSU_37910): nucleotide-sugar-dependent glycosyltransferase
2. spsB (BSU_37900): putative glycosyltransferase
3. spsC (BSU_37890): aminotransferase
4. spsD (BSU_37880): unknown
5. spsE (BSU_37870): legionaminic acid synthase
6. spsF (BSU_37860): CMP-legionaminic acid synthase
7. spsG (BSU_37850): unknown
8. spsI (BSU_37840): glucose-1-phosphate thymidylyltransferase
9. spsJ (BSU_37830): dTDP-glucose-4,6-dehydratase
10. spsK (BSU_37820): dTDP-4-dehydrorhamnose reductase
11. spsL (BSU_37810): dTDP -4-dehydrorhamnose-3,5-epimerase

Activated by: gerE
Sigma factor: sigE, sigK
